Organisms with evidence: Nicotiana tabacum
Source: PlantCyc 17.0

Reactions in order:
1. UDP-α-D-glucose + scopoletin => H+ + scopolin + UDP (EC 2.4.1.128)
   enzyme: UDP-glucose:scopoletin O-β-D-glucosyltransferase [Nicotiana tabacum], encoded by TOGT1; evidence: PMID 9824316. Note: Togt1 (tobacco glucosyltransferase 1) is a member of group D of the glycosyltransferase. Members of this group have been shown to act on a wide variety of substrates. Based on in vitro assays, the Togt1 protein can act upon a number of phenylpropanoids and it has a low level of activity against some benzoic compounds, such as salicylate. One of the highest levels of Togt1 activity is observed with scopoletin, a compound with antimicrobial properties. Scopoletin levels increase in tomato during a hypersensitive response (HR) reaction to TMV (tobacco mosaic virus), however, in planta its glycoside, scopolin accumulates. Given the potential role of this enzyme in defense and the hypersensitive response, it is not surprising the Togt1 is induced by a fungal elicitor, the defense hormone salicylic acid, and during TMV-stimulated HR. Moreover, over-expression of Togt1 in tobacco leads to increased scopolin-glucosyltransferase activity and an accelerated cell death in a hypersensitive response to TMV. For the compounds tested using a GST:TOGT1 fusion expressed in E.coli, the relative activities of TOGT1 using various substrates are roughly: scopoletin (100%), esculetin (110%), umbelliferone (40%), benzoate, salicylate, and 3-hydroxybenzoate (less than 10% each), 4-hydroxybenzoate (58%), trans-cinnamate (45%), 4-coumarate (60%), trans-caffeate (60%), ferulate (20%), 2-coumarate (58%), coniferyl alcohol (25%), and trans-5-O-caffeoyl-D-quinate (barely detectable).
   enzyme: scopoletin glucosyltransferase [Lotus japonicus], encoded by LjContig00222g0010297, Lj4g0011175, Lj4g0025345, Lj1g0007161, Lj3g0000963, Lj4g0004361, Lj4g0020319, Lj4g0023686, Lj6g0025855, Lj6g0022690, Lj4g0000540, Lj1g0021979
   enzyme: Glyma.02G105300 [Glycine max], encoded by Glyma.02G105300
   enzyme: Glyma.02G104800 [Glycine max], encoded by Glyma.02G104800
   enzyme: Glyma.02G105100 [Glycine max], encoded by Glyma.02G105100
   enzyme: Glyma.17G019400 [Glycine max], encoded by Glyma.17G019400
   enzyme: Glyma.17G019600 [Glycine max], encoded by Glyma.17G019600
   enzyme: Glyma.02G104900 [Glycine max], encoded by Glyma.02G104900
   enzyme: scopoletin glucosyltransferase [Nicotiana tabacum], encoded by Togt
   enzyme: Glyma.17G019500 [Glycine max], encoded by Glyma.17G019500
   enzyme: Glyma.16G033700 [Glycine max], encoded by Glyma.16G033700
   enzyme: Glyma.07G254900 [Glycine max], encoded by Glyma.07G254900
   enzyme: Glyma.02G104700 [Glycine max], encoded by Glyma.02G104700
   enzyme: Glyma.07G254800 [Glycine max], encoded by Glyma.07G254800

Genes (25): TOGT1, LjContig00222g0010297, Glyma.02G105300, Lj4g0011175, Lj4g0025345, Lj1g0007161, Lj3g0000963, Glyma.02G104800, Glyma.02G105100, Lj4g0004361, Lj4g0020319, Glyma.17G019400, Glyma.17G019600, Glyma.02G104900, Lj4g0023686, Togt, Lj6g0025855, Glyma.17G019500, Glyma.16G033700, Lj6g0022690, Glyma.07G254900, Glyma.02G104700, Lj4g0000540, Glyma.07G254800, Lj1g0021979

The pathway described above is: scopolin biosynthesis

Identifier: PWY4FS-10
Pathway class: Coumarins Biosynthesis
Expected taxonomic range: Viridiplantae
References: PMID 15159640, 11469580, 15509841

Summary:
Glycosylation of plant secondary metabolites helps them in their stabilization, solubilization or transport [PMID 11469580]. Scopolin is a glucosylated derivative of scopoletin, a well known coumarin with antimicrobial properties. In tobacco, scopolin accumulates in large amounts during the hypersensitive response (HR) to tobacco mosaic virus (TMV). Over-expression of a scopoletin glucosyltransferase, the enzyme involved in the 7-O-glucosylation of scopoletin, in tobacco caused early development of lesions during the hypersensitive response to TMV [PMID 15159640]. A similar study with transgenic tobacco plants over-expressing scopoletin glucosyltransferase showed enhanced resistance against infection with potato virus Y (PVY) [PMID 15509841].
